SORBS3 (sorbin and SH3 domain containing 3)
Signalling relations curated in SPIKE. Organism: Homo sapiens.

- Upstream: ABL1 activates (+) SORBS3 by phosphorylation. Mice [Colicelli 2010, PMID 20841568] [Mitsushima 2006, PMID 16831423]
- Interacts with: PAK2 [PMID 16374509]; CBLB (Y2H) [PMID 16189514]; KIAA0408 (Y2H) [PMID 16189514]; ZBTB25 (Y2H) [PMID 16189514, 17145710]; FASLG [PMID 19807924]; ABL1 (IP) [PMID 16831423]; DDX17 (Y2H) [PMID 17145710]; DMRTB1 (Y2H) [PMID 16189514]; KIAA1217 (Y2H) [PMID 16189514, 17145710]; HNRNPK (Y2H) [PMID 16189514, 17145710]; DVL2 (Y2H) [PMID 16189514, 17145710]; SOCS7 [PMID 15242778]; ADAMTSL4 (Y2H) [PMID 16189514]; EFS (Y2H) [PMID 16189514, 17145710]; CPSF7 (Y2H) [PMID 16189514, 17145710]; RBMX (Y2H) [PMID 16189514, 17145710]; DLG5 [PMID 12657639]; ZBED1 (Y2H) [PMID 16189514, 17145710]